Adipoq (MGI:MGI:106675)
GO-CAM causal activity model. Organism: Mus musculus.

Annotated activities:
- Adipoq has hormone activity [PMID 11479628]
- Adipoq has identical protein binding; input Adipoq [PMID 18783346]
- Adipoq acts causally upstream of or within positive regulation of signal transduction [PMID 12087086]
- Adipoq acts causally upstream of or within positive regulation of D-glucose import across plasma membrane [PMID 12068289]
- Adipoq acts causally upstream of or within fatty acid beta-oxidation [PMID 12151381]
- Adipoq acts causally upstream of or within glucose metabolic process [PMID 11479628]
- Adipoq acts causally upstream of or within negative regulation of gluconeogenesis [PMID 11479628]
- Adipoq acts causally upstream of or within positive regulation of fatty acid metabolic process [PMID 12068289]
- Adipoq acts causally upstream of or within cellular response to insulin stimulus [PMID 17693256]
- Adipoq acts causally upstream of or within glucose homeostasis [PMID 12068289]
- Adipoq acts causally upstream of or within positive regulation of canonical NF-kappaB signal transduction [PMID 14522956]
- Adipoq acts causally upstream of or within fatty acid oxidation [PMID 12802337]
- Adipoq acts causally upstream of or within response to bacterium [PMID 23012479]
- Adipoq acts causally upstream of or within response to glucose [PMID 12032136]
- Adipoq acts causally upstream of or within brown fat cell differentiation (results in acquisition of features of adipocyte) [PMID 18492766]
- Adipoq has protein binding; input C1qtnf2 [PMID 18783346]
- Adipoq has protein binding; input Cdh13 [PMID 15210937]
- Adipoq has protein binding; input Adipor1 [PMID 12802337]
- Adipoq has protein binding; input Adipor2 [PMID 12802337]
- Adipoq has protein binding; input C1qtnf9 [PMID 18783346]
- Adipoq has protein serine/threonine kinase activator activity [PMID 20667975]
- Adipoq has signaling receptor binding [PMID 12087086]
Other statements:
- Adipoq (located in endoplasmic reticulum) [PMID 10444069]
- Adipoq (located in extracellular region) [PMID 14522956]